PLP2: innate immunity interactions
Curated in InnateDB. Organism: Homo sapiens.

CCR1 interacts with PLP2 (physical association). coimmunoprecipitation, epithelial cell, embryonic kidney cell line, PMID 15474493; two hybrid, fibroblast, kidney, PMID 15474493
PLP2 interacts with IKBKAP (physical association). two hybrid, PMID 16169070